Acad10 (MGI:MGI:1919235)
Organism: Mus musculus
Type: Gene Ontology causal activity model

Other statements:
- Acad10 (located in mitochondrion (part of brain)) [high throughput direct assay: PMID 14651853]
- Acad10 (located in mitochondrion (part of heart)) [high throughput direct assay: PMID 14651853]
- Acad10 (located in mitochondrion (part of liver)) [high throughput direct assay: PMID 14651853]
- Acad10 (located in mitochondrion (part of metanephros)) [high throughput direct assay: PMID 14651853]
- Acad10 (located in mitochondrion) [high throughput direct assay: PMID 18614015]